Protoporphyrin-IX biosynthesis in Agrobacterium radiobacter

Class: Porphyrin-containing compound metabolism

Sub-pathway: 5-aminolevulinate from glycine
Step 1 of 1: 5-aminolevulinate synthase, gene hemA, UniProt P26505, EC 2.3.1.37
  succinyl-CoA + glycine + H(+) = 5-aminolevulinate + CO2 + CoA [RHEA:12921]
  Cofactors: pyridoxal 5'-phosphate
